The Hedgehog signaling pathway
Agonizing Hedgehog. Jonathan B Weitzman. J Biol. 2002;1(2):7-7. PMC137067, F1

The Hedgehog signaling pathway. (a) In the absence of Hedgehog ligands, Patched protein inhibits the activity of Smoothened, which resembles G-protein-coupled receptors. (b) On activation by a ligand of the Hedgehog family, the inhibition of Smoothened by Patched is relieved and Smoothened is freed to trigger an intracellular signaling cascade; this ultimately leads to transcriptional regulation by transcription factors of the Gli family.

Automatic matches of the figure's words to Homo sapiens gene names (unchecked): PTCH1, IHH, SHH, DHH, PTCH2, GLI1
